S-ubiquitinyl-HECT-E3-UCP-L-cysteine (cpd36379) in ModelSEED biochemistry

formula C5H9N2O2R3S, charge 2; SMILES *[NH2+]CC(=O)SC[C@H]([NH2+]*)C(*)=O

Synonyms: a [HECT-type E3 ubiquitin transferase]-S-ubiquitinyl-L-cysteine

MetaCyc S-ubiquitinyl-HECT-E3-UCP-L-cysteine

Formed in:
- S-ubiquitinyl-UCP-E2-L-cysteine <=> S-ubiquitinyl-HECT-E3-UCP-L-cysteine (rxn43388, EC 2.3.2.26)
Consumed in:
- Protein-L-lysine + S-ubiquitinyl-HECT-E3-UCP-L-cysteine <=> H+ + L-Cysteine-Desulfurases + PROTEIN-N-UBIQUITYL-LYSINE (rxn45705)